# Ric-8A G alpha 13 complex
Organism: Rattus norvegicus
Source: CORUM 5.0

Subunits:
- Gna13
- Ric8a